GRB2:SOS provides linkage to MAPK signaling for Integrins

Organism: Homo sapiens
Source: Reactome R-HSA-354194

Part of: Integrin signaling

Integrin signaling is linked to the MAP kinase pathway by recruiting Grb2 to the FADK1/SRC activation complex.
References, PMID: 7997267, 9566877, 12005431

Steps in order:

1. Recruitment of GRB2 to p-PTK2
Phosphorylated tyrosine 925 in the FAT domain of PTK2/FAK creates a docking site for the SH2 domain of GRB2 and recruits the GRB2/SOS complex. PTK2 may use this mechanism to activate Ras and the MAP kinase pathway.
Inputs: Talin:RIAM complex:ECM ligands: Integrin alphaIIb beta3:Active (p-Y419)-SRC:p-6Y-PTK2 [plasma membrane] + GRB2-1 [cytosol]
Outputs: GRB2 bound to pPTK2 in Focal adhesion [plasma membrane]
Where:
  Talin:RIAM complex:ECM ligands: Integrin alphaIIb beta3:Active (p-Y419)-SRC:p-6Y-PTK2 = complex of Talin:RIAM complex:ECM ligands:2X(Integrin alphaIIb beta3:Active p-Y419-SRC), p-6Y-PTK2
  Talin:RIAM complex:ECM ligands:2X(Integrin alphaIIb beta3:Active p-Y419-SRC) = complex of Talin:RIAM complex, Integrin alphaIIb beta3 ECM ligands, Integrin binding divalent cations, 2 Integrin alphaIIb beta3:Active (p-Y419)-SRC
  Talin:RIAM complex = complex of TLN1, Rap1-GTP:PIP2:RIAM
  Rap1-GTP:PIP2:RIAM = complex of PIP2, APBB1IP, RAP1:GTP
  PIP2 = 1-phosphatidyl-1D-myo-inositol 4,5-bisphosphate(5-)
  RAP1:GTP = complex of RAP1, GTP
  RAP1 = any of RAP1A, RAP1B
  Integrin alphaIIb beta3 ECM ligands = any of fibrin monomer, FN1(32-2477), VWF(23-763)
  fibrin monomer = complex of 2 FGA, 2 FGB, 2 FGG
  Integrin binding divalent cations = any of Ca2+, Mn2+, Mg2+
  Integrin alphaIIb beta3:Active (p-Y419)-SRC = complex of MyrG-p-Y419-SRC, αIIbβ3
  MyrG-p-Y419-SRC: with N-myristoylglycine at 2, O4'-phospho-L-tyrosine at 419
  αIIbβ3 = complex of ITGA2B(32-1039), ITGB3
  p-6Y-PTK2: with O4'-phospho-L-tyrosine at 397, O4'-phospho-L-tyrosine at 576, O4'-phospho-L-tyrosine at 577, O4'-phospho-L-tyrosine at 861, O4'-phospho-L-tyrosine at 925, O4'-phospho-L-tyrosine at 407
  GRB2 bound to pPTK2 in Focal adhesion = complex of Talin:RIAM complex:ECM ligands: Integrin alphaIIb beta3:Active (p-Y419)-SRC:p-6Y-PTK2, GRB2-1
References, PMID: 7997267, 2809592, 9566877, 12005431
Follows, from another pathway: Phosphorylation of pPTK2 by SRC (in Integrin signaling)
Followed by: step 2

2. Interaction of SOS with GRB2 bound to FADK1
Son of sevenless protein homolog 1(SOS) is an activating nucleotide exchange factor for H-Ras (p21Ras). SOS is brought close to the H-Ras by interacting with the FADK1 bound GRB2.
Inputs: GRB2 bound to pPTK2 in Focal adhesion [plasma membrane] + SOS1 [cytosol]
Outputs: SOS bound to Grb2:pFADK1 [plasma membrane]
Where:
  SOS bound to Grb2:pFADK1 = complex of GRB2 bound to pPTK2 in Focal adhesion, SOS1
References, PMID: 7997267

Participating genes (15): APBB1IP, FGA, FGB, FGG, FN1, GRB2, ITGA2B, ITGB3, PTK2, RAP1A, RAP1B, SOS1, SRC, TLN1, VWF